Organism: Mus musculus

Receptors in cell-cell communication lists:
Sirpa (Tyrosine-protein phosphatase non-receptor type substrate 1): listed by Cain 2020

Ligand: Papln
Protein name: Papilin